Chorismate biosynthesis in Aspergillus clavatus (strain ATCC 1007 / CBS 513.65 / DSM 816 / NCTC 3887 / NRRL 1 / QM 1276 / 107)

Class: Metabolic intermediate biosynthesis

Sub-pathway: chorismate from D-erythrose 4-phosphate and phosphoenolpyruvate
Step 2 of 7: Pentafunctional AROM polypeptide, gene aroM, UniProt A1CP85, EC 4.2.3.4, 2.5.1.19, 2.7.1.71, 4.2.1.10, 1.1.1.25
  7-phospho-2-dehydro-3-deoxy-D-arabino-heptonate = 3-dehydroquinate + phosphate [RHEA:21968]
  3-dehydroquinate = 3-dehydroshikimate + H2O [RHEA:21096]
  shikimate + NADP(+) = 3-dehydroshikimate + NADPH + H(+) [RHEA:17737]
  shikimate + ATP = 3-phosphoshikimate + ADP + H(+) [RHEA:13121]
  3-phosphoshikimate + phosphoenolpyruvate = 5-O-(1-carboxyvinyl)-3-phosphoshikimate + phosphate [RHEA:21256]
  Cofactors: Zn(2+)
  Location: Cytoplasm
  Function: The AROM polypeptide catalyzes 5 consecutive enzymatic reactions in prechorismate polyaromatic amino acid biosynthesis.
  Evidence for the pathway: by sequence model
Step 3 of 7: Pentafunctional AROM polypeptide, gene aroM, UniProt A1CP85, EC 4.2.3.4, 2.5.1.19, 2.7.1.71, 4.2.1.10, 1.1.1.25
  7-phospho-2-dehydro-3-deoxy-D-arabino-heptonate = 3-dehydroquinate + phosphate [RHEA:21968]
  3-dehydroquinate = 3-dehydroshikimate + H2O [RHEA:21096]
  shikimate + NADP(+) = 3-dehydroshikimate + NADPH + H(+) [RHEA:17737]
  shikimate + ATP = 3-phosphoshikimate + ADP + H(+) [RHEA:13121]
  3-phosphoshikimate + phosphoenolpyruvate = 5-O-(1-carboxyvinyl)-3-phosphoshikimate + phosphate [RHEA:21256]
  Cofactors: Zn(2+)
  Location: Cytoplasm
  Function: The AROM polypeptide catalyzes 5 consecutive enzymatic reactions in prechorismate polyaromatic amino acid biosynthesis.
  Evidence for the pathway: by sequence model
Step 4 of 7: Pentafunctional AROM polypeptide, gene aroM, UniProt A1CP85, EC 4.2.3.4, 2.5.1.19, 2.7.1.71, 4.2.1.10, 1.1.1.25
  7-phospho-2-dehydro-3-deoxy-D-arabino-heptonate = 3-dehydroquinate + phosphate [RHEA:21968]
  3-dehydroquinate = 3-dehydroshikimate + H2O [RHEA:21096]
  shikimate + NADP(+) = 3-dehydroshikimate + NADPH + H(+) [RHEA:17737]
  shikimate + ATP = 3-phosphoshikimate + ADP + H(+) [RHEA:13121]
  3-phosphoshikimate + phosphoenolpyruvate = 5-O-(1-carboxyvinyl)-3-phosphoshikimate + phosphate [RHEA:21256]
  Cofactors: Zn(2+)
  Location: Cytoplasm
  Function: The AROM polypeptide catalyzes 5 consecutive enzymatic reactions in prechorismate polyaromatic amino acid biosynthesis.
  Evidence for the pathway: by sequence model
Step 5 of 7: Pentafunctional AROM polypeptide, gene aroM, UniProt A1CP85, EC 4.2.3.4, 2.5.1.19, 2.7.1.71, 4.2.1.10, 1.1.1.25
  7-phospho-2-dehydro-3-deoxy-D-arabino-heptonate = 3-dehydroquinate + phosphate [RHEA:21968]
  3-dehydroquinate = 3-dehydroshikimate + H2O [RHEA:21096]
  shikimate + NADP(+) = 3-dehydroshikimate + NADPH + H(+) [RHEA:17737]
  shikimate + ATP = 3-phosphoshikimate + ADP + H(+) [RHEA:13121]
  3-phosphoshikimate + phosphoenolpyruvate = 5-O-(1-carboxyvinyl)-3-phosphoshikimate + phosphate [RHEA:21256]
  Cofactors: Zn(2+)
  Location: Cytoplasm
  Function: The AROM polypeptide catalyzes 5 consecutive enzymatic reactions in prechorismate polyaromatic amino acid biosynthesis.
  Evidence for the pathway: by sequence model
Step 6 of 7: Pentafunctional AROM polypeptide, gene aroM, UniProt A1CP85, EC 4.2.3.4, 2.5.1.19, 2.7.1.71, 4.2.1.10, 1.1.1.25
  7-phospho-2-dehydro-3-deoxy-D-arabino-heptonate = 3-dehydroquinate + phosphate [RHEA:21968]
  3-dehydroquinate = 3-dehydroshikimate + H2O [RHEA:21096]
  shikimate + NADP(+) = 3-dehydroshikimate + NADPH + H(+) [RHEA:17737]
  shikimate + ATP = 3-phosphoshikimate + ADP + H(+) [RHEA:13121]
  3-phosphoshikimate + phosphoenolpyruvate = 5-O-(1-carboxyvinyl)-3-phosphoshikimate + phosphate [RHEA:21256]
  Cofactors: Zn(2+)
  Location: Cytoplasm
  Evidence for the pathway: by sequence model
